Data on one enzyme class from the literature (BRENDA)
Natural substrates and products in Methanocaldococcus jannaschii: NAD+ + glycine + sulfide -> nicotinamide + ADP-5-ethyl-4-methylthiazole-2-carboxylate + 3 H2O [Zhang 2016]
Substrates and products in Methanocaldococcus jannaschii: NAD+ + glycine + sulfide -> nicotinamide + ADP-5-ethyl-4-methylthiazole-2-carboxylate + 3 H2O [Eser 2016]
Metals and ions in Methanocaldococcus jannaschii: Fe2+ (dependent on) [Zhang 2016]; Ca2+ (may substitute for iron) [Eser 2016]; Co2+ (may substitute for iron) [Eser 2016]; Fe2+ (highest levels of activity in presence of FE2+ or Fe3+, iron is involved in sulfur transfer) [Eser 2016]; Fe3+ (highest levels of activity in presence of FE2+ or Fe3+, iron is involved in sulfur transfer) [Eser 2016]; Mg2+ (may substitute for iron) [Eser 2016]; Mn2+ (may substitute for iron) [Eser 2016]; Cu+ or Cu2+ do not support activity [Eser 2016]; Ni2+ (may substitute for iron) [Eser 2016]; Zn2+ (may substitute for iron) [Eser 2016]
Crystal structure in Methanocaldococcus jannaschii: enzyme complexed with ADP-ribulose, hanging drop vapor diffusion method, using 1.05 M potassium/sodium tartrate, 0.1 M CHES/sodium hydroxide, pH 9.5 and 0.2 M lithium sulfate [Zhang 2016]
Cloning in Methanocaldococcus jannaschii: expression in Escherichia coli [Eser 2016]
Natural substrates and products in Methanotorris igneus: NAD+ + glycine + sulfide -> nicotinamide + ADP-5-ethyl-4-methylthiazole-2-carboxylate + 3 H2O [Zhang 2016]
Metals and ions in Methanotorris igneus: Fe2+ (dependent on) [Zhang 2016]
Crystal structure in Methanotorris igneus: enzyme complexes with glycine imine intermediate and iron, hanging drop vapor diffusion method, using 1.0 M sodium citrate, 0.1 M CHES/sodium hydroxide, pH 9.5 [Zhang 2016]
Function in Verticillium dahliae: physiological function (Thi4 is required for pathogenicity of Verticillium dahliae. Deletion of the THI4 gene results in strains impaired in growth on thiamine-free medium that can be rescued by additional vitamin supply. Thi4 increases fungal stress tolerance such as UV-damage or oxidative stress. Thi4 is equired for fungal-induced tomato disease. A Vermicillium dahliae Thi4 deletion strain is still able to invade plants through the roots but is asymptomatic) [Hoppenau 2014]
Localisation in Verticillium dahliae: mitochondrion [Hoppenau 2014]
Natural substrates and products in Haloferax volcanii: NAD+ + glycine + sulfide -> nicotinamide + ADP-5-ethyl-4-methylthiazole-2-carboxylate + 3 H2O [Hwang 2017]
Natural substrates and products in Thermovibrio ammonificans: NAD+ + glycine + sulfide -> nicotinamide + ADP-5-ethyl-4-methylthiazole-2-carboxylate + 3 H2O [Sun 2019]
Cloning in Thermovibrio ammonificans: expressed in Escherichia coli DELTAthiG strain [Sun 2019]
Natural substrates and products in Methanocaldococcus jannaschii DSM 2661: NAD+ + glycine + sulfide -> nicotinamide + ADP-5-ethyl-4-methylthiazole-2-carboxylate + 3 H2O [Zhang 2016]
Substrates and products in Methanocaldococcus jannaschii DSM 2661: NAD+ + glycine + sulfide -> nicotinamide + ADP-5-ethyl-4-methylthiazole-2-carboxylate + 3 H2O [Eser 2016]
Natural substrates and products in Methanocaldococcus jannaschii ATCC 43067: NAD+ + glycine + sulfide -> nicotinamide + ADP-5-ethyl-4-methylthiazole-2-carboxylate + 3 H2O [Zhang 2016]

Enzyme: EC 2.4.2.59: sulfide-dependent adenosine diphosphate thiazole synthase.
Synonyms: MJ0601, Thi4, thiamine thiazole synthase
MetaCyc pathways: thiazole component of thiamine diphosphate biosynthesis IV
Protein in Methanocaldococcus jannaschii: thi4 (Q58018) [Zhang 2016, Eser 2016]
Names used in Methanocaldococcus jannaschii: MJ0601 [Zhang 2016]; Thi4 [Zhang 2016]
Protein in Methanotorris igneus: thi4 (F6BCS4) [Zhang 2016]
Names used in Methanotorris igneus: Thi4 [Zhang 2016]
Protein in Verticillium dahliae: thi4 (U6EAH4) [Hoppenau 2014]
Names used in Verticillium dahliae: Thi4 [Hoppenau 2014]
Protein in Haloferax volcanii: A0A558G7M6 [Hwang 2017]
Names used in Haloferax volcanii: Thi4 [Hwang 2017]; thiamine thiazole synthase [Hwang 2017]
Protein in Thermovibrio ammonificans: studied in [Sun 2019]
Names used in Thermovibrio ammonificans: Thi4 [Sun 2019]
Protein in Methanocaldococcus jannaschii DSM 2661: thi4 (Q58018) [Eser 2016]
Protein in Methanocaldococcus jannaschii ATCC 43067: thi4 (Q58018) [Zhang 2016]
Protein in Verticillium dahliae JR2: thi4 (U6EAH4) [Hoppenau 2014]

References:
[Zhang 2016] Zhang, X.; Eser, B.; Chanani, P.; Begley, T.; Ealick, S. Structural basis for iron-mediated sulfur transfer in archael and yeast thiazole synthases (2016), Biochemistry, 55, 1826-1838 .
[Hoppenau 2014] Hoppenau, C.; Tran, V.; Kusch, H.; Asshauer, K.; Landesfeind, M.; Meinicke, P.; Popova, B.; Braus-Stromeyer, S.; Braus, G. Verticillium dahliae VdTHI4, involved in thiazole biosynthesis, stress response and DNA repair functions, is required for vascular disease induction in tomato (2014), Environ. Exp. Bot., 108, 14-22 .
[Eser 2016] Eser, B.; Zhang, X.; Chanani, P.; Begley, T.; Ealick, S. From suicide enzyme to catalyst the iron-dependent sulfide transfer in Methanococcus jannaschii thiamin thiazole biosynthesis (2016), J. Am. Chem. Soc., 138, 3639-3642 .
[Hwang 2017] Hwang, S.; Cordova, B.; Abdo, M.; Pfeiffer, F.; Maupin-Furlow, J. ThiN as a versatile domain of transcriptional repressors and catalytic enzymes of thiamine biosynthesis (2017), J. Bacteriol., 199, e00810-16 .
[Sun 2019] Sun, J.; Sigler, C.; Beaudoin, G.; Joshi, J.; Patterson, J.; Cho, K.; Ralat, M.; Gregory, J.; Clark, D.; Deng, Z.; Colquhoun, T.; Hanson, A. Parts-prospecting for a high-efficiency thiamin thiazole biosynthesis pathway (2019), Plant Physiol., 179, 958-968 .